References for The Bacillus thuringiensis Vegetative Insecticidal Protein-2 (Vip2) Family (TC 1.C.106)
============================================================

Barbieri, J.T. and J. Sun. (2004). Pseudomonas aeruginosa ExoS and ExoT. Rev Physiol Biochem Pharmacol 152: 79-92.
Cisz, M., P.C. Lee, and A. Rietsch. (2008). ExoS controls the cell contact-mediated switch to effector secretion in Pseudomonas aeruginosa. J. Bacteriol. 190: 2726-2738.
Russell, A.B., S.B. Peterson, and J.D. Mougous. (2014). Type VI secretion system effectors: poisons with a purpose. Nat. Rev. Microbiol. 12: 137-148.
Sattar, S. and M.K. Maiti. (2011). Molecular characterization of a novel vegetative insecticidal protein from Bacillus thuringiensis effective against sap-sucking insect pest. J Microbiol Biotechnol 21: 937-946.
Sauka, D.H., S.E. Rodriguez, and G.B. Benintende. (2012). New Variants of Lepidoptericidal Toxin Genes Encoding Bacillus thuringiensis Vip3Aa Proteins. J. Mol. Microbiol. Biotechnol. 22: 373-380.
Wood, S.J., J.W. Goldufsky, D. Bello, S. Masood, and S.H. Shafikhani. (2015). Pseudomonas aeruginosa ExoT Induces Mitochondrial Apoptosis in Target Host Cells in a Manner That Depends on Its GTPase-activating Protein (GAP) Domain Activity. J. Biol. Chem. 290: 29063-29073.
Yu, X., A. Zheng, J. Zhu, S. Wang, L. Wang, Q. Deng, S. Li, H. Liu, and P. Li. (2011). Characterization of vegetative insecticidal protein vip genes of Bacillus thuringiensis from Sichuan Basin in China. Curr. Microbiol. 62: 752-757.